Complex: Non-canonical polycomb repressive complex 1.1, RING2-PCGF1-YAF2 variant
Organism: Homo sapiens
Complex Portal accession: CPX-2272
Also called: ncPRC1.1 complex; Non-canonical PRC1 complex

E3 ubiquitin-protein ligase that acts as a transcriptional repressor by mediating the monoubiquitination of Lys-119 of histone H2A, compacting chromatin, stalling RNA polymerase II and transcriptionally silencing genes critical for development. KDM2B contributes to generic genomic localization of this complex variant around promoters and other loci enriched for unmethylated CpG islands.

Properties: The RNF2 and PCGF component associate through extensive contacts between partially hydrophilic surfaces of their RING fingers, forming a heterodimeric RING ubiquitin ligase. The RYBP/YAF2 subunit appears to play an important role in stimulating the E3 ubiquitin ligase activity of RNF2.

Gene Ontology: chromatin (GO:0000785); heterochromatin formation (GO:0031507); PRC1 complex (GO:0035102); negative regulation of DNA-templated transcription (GO:0045892); histone ubiquitin ligase activity (H2A-K119 specific) (GO:0140862)

Components:
1. SKP1 (S-phase kinase-associated protein 1, UniProt P63208)
2. BCOR (BCL-6 corepressor, UniProt Q6W2J9)
3. YAF2 (YY1-associated factor 2, UniProt Q8IY57)
4. KDM2B (Lysine-specific demethylase 2B, UniProt Q8NHM5)
5. RNF2 (E3 ubiquitin-protein ligase RING2, UniProt Q99496)
6. PCGF1 (Polycomb group RING finger protein 1, UniProt Q9BSM1)

EC: 2.3.2.27
PDB structures: 5JH5, 4HPM
Evidence: biological system reconstruction evidence based on inference from background scientific knowledge used in manual assertion (ECO:0005547)
References: PMID 22325352, PMID 27568929, PMID 33202645, PMID 34680880